CellML model: A numerical model of the renal distal tubule

Publication: PMID 10362782

This is the CellML description of Chang and Fujita's 1999 numerical model of the renal distal tubule. It should be noted that the initial conditions used in this description represent those in the early distal tubule. For model representations of the late distal tublule, these initial values should be replaced with those listed in the orginal paper for the late distal tubule. The model from the original paper has been modified slightly to include differential equations defining the change in solute concentrations over time. These equations were added to facilitate the use of the CellML code in CMISS.
ABSTRACT: A numerical model of the rat distal tubule was developed to simulate water and solute transport in this nephron segment. This model incorporates the following: 1) Na-Cl cotransporter, K-Cl cotransporter, Na channel, K channel, and Cl channel in the luminal membrane; 2) Na-K-ATPase, K channel, and Cl channel in the basolateral membrane; and 3) conductances for Na, K, and Cl in the paracellular pathway. Transport rates were calculated using kinetic equations. Axial heterogeneity was represented by partitioning the model into two subsegments with different sets of model parameters. Model equations derived from the principles of mass conservation and electrical neutrality were solved numerically. Values of the model parameters were adjusted to minimize a penalty function that was devised to quantify the difference between model predictions and experimental results. The developed model could simulate the water and solute transport of the distal tubule in the normal state, as well as in conditions including thiazide or amiloride application and various levels of sodium load and tubular flow rate.
The complete original paper reference is cited below:
A numerical model of the renal distal tubule, Hangil Chang and Toshiro Fujita, 1999, American Journal of Physiology , 276, F952-F959. (PDF and full text versions of the article are available to subscribers on the journal website.) PubMed ID: 10362782

Component solute_concentrations
  values: C_s_Na = 0.1438 mmol per cm3, C_s_K = 0.00425 mmol per cm3, C_s_Cl = 0.112 mmol per cm3
  d(C_m_Na)/dtime = -(J_mc_Na + J_ms_Na)
  d(C_s_Na)/dtime = J_ms_Na - J_sc_Na
  d(C_c_Na)/dtime = J_mc_Na + J_sc_Na
  d(C_m_K)/dtime = -(J_mc_K + J_ms_K)
  d(C_s_K)/dtime = J_ms_K - J_sc_K
  d(C_c_K)/dtime = J_mc_K + J_sc_K
  d(C_m_Cl)/dtime = -(J_mc_Cl + J_ms_Cl)
  d(C_s_Cl)/dtime = J_ms_Cl - J_sc_Cl
  d(C_c_Cl)/dtime = J_mc_Cl + J_sc_Cl
Component constants
  values: RT = 2.579 J per mmol, F = 96.48 C per mmol, C_s_Imp = 0.04525 mmol per cm3, psi_s = 0 volt
Component mc_sodium_flux
  values: P_mc_Na = 3.27e-06 cm per s, J_mc_NaCl_max = 3.21e-05 mmol per cm2 s, K_mc_Na_NaCl = 0.0511 mmol per cm3, K_mc_Cl_NaCl = 0.0192 mmol per cm3
  J_mc_Na = J_mc_NaCl + G_mc_Na
  G_mc_Na = P_mc_Na * F * (psi_m - psi_c) / RT * (C_m_Na - C_c_Na * exp((-F / RT) * (psi_m - psi_c))) / (1 - exp((-F / RT) * (psi_m - psi_c)))
  J_mc_NaCl = J_mc_NaCl_max * (C_m_Na / K_mc_Na_NaCl * C_m_Cl / K_mc_Cl_NaCl - C_c_Na / K_mc_Na_NaCl * C_c_Cl / K_mc_Cl_NaCl) / ((1 + C_m_Na / K_mc_Na_NaCl * C_m_Cl / K_mc_Cl_NaCl) * (1 + C_c_Na / K_mc_Na_NaCl) * (1 + C_c_Cl / K_mc_Cl_NaCl) + (1 + C_c_Na / K_mc_Na_NaCl * C_c_Cl / K_mc_Cl_NaCl) * (1 + C_m_Na / K_mc_Na_NaCl) * (1 + C_m_Cl / K_mc_Cl_NaCl))
Component mc_potassium_flux
  values: J_mc_KCl_max = 6.31e-08 mmol per cm2 s, K_mc_K_KCl = 0.053 mmol per cm3, K_mc_Cl_KCl = 0.0213 mmol per cm3, P_mc_K = 4.9e-07 cm per s
  J_mc_K = J_mc_KCl + G_mc_K
  G_mc_K = P_mc_K * F * (psi_m - psi_c) / RT * (C_m_K - C_c_K * exp((-F / RT) * (psi_m - psi_c))) / (1 - exp((-F / RT) * (psi_m - psi_c)))
  J_mc_KCl = J_mc_KCl_max * (C_m_K / K_mc_K_KCl * C_m_Cl / K_mc_Cl_KCl - C_c_K / K_mc_K_KCl * C_c_Cl / K_mc_Cl_KCl) / ((1 + C_m_K / K_mc_K_KCl * C_m_Cl / K_mc_Cl_KCl) * (1 + C_c_K / K_mc_K_KCl) * (1 + C_c_Cl / K_mc_Cl_KCl) + (1 + C_c_K / K_mc_K_KCl * C_c_Cl / K_mc_Cl_KCl) * (1 + C_m_K / K_mc_K_KCl) * (1 + C_m_Cl / K_mc_Cl_KCl))
Component mc_chloride_flux
  values: P_mc_Cl = 1.43e-06 cm per s
  J_mc_Cl = J_mc_NaCl + J_mc_KCl + G_mc_Cl
  G_mc_Cl = P_mc_Cl * (-1) * F * (psi_m - psi_c) / RT * (C_m_Cl - C_c_Cl * exp((-(-1) * F / RT) * (psi_m - psi_c))) / (1 - exp((-(-1) * F / RT) * (psi_m - psi_c)))
Component sc_sodium_flux
  values: J_a_max = 2.69e-06 mmol per cm2 s, K_Na_ATPase = 0.012 mmol per cm3
  J_sc_Na = (-3) * J_a
  J_a = J_a_max * 1 / (1 + (K_Na_ATPase / C_c_Na)^3)
Component sc_potassium_flux
  values: P_sc_K = 0.000474 cm per s
  J_sc_K = 2 * J_a + G_sc_K
  G_sc_K = P_sc_K * F * (psi_s - psi_c) / RT * (C_s_K - C_c_K * exp((-F / RT) * (psi_s - psi_c))) / (1 - exp((-F / RT) * (psi_s - psi_c)))
Component sc_chloride_flux
  values: P_sc_Cl = 9.16e-05 cm per s
  J_sc_Cl = G_sc_Cl
  G_sc_Cl = P_sc_Cl * (-1) * F * (psi_s - psi_c) / RT * (C_s_Cl - C_c_Cl * exp((-(-1) * F / RT) * (psi_s - psi_c))) / (1 - exp((-(-1) * F / RT) * (psi_s - psi_c)))
Component ms_sodium_flux
  values: P_ms_Na = 4.8e-06 cm per s
  J_ms_Na = G_ms_Na
  G_ms_Na = P_ms_Na * F * (psi_m - psi_s) / RT * (C_m_Na - C_s_Na * exp((-F / RT) * (psi_m - psi_s))) / (1 - exp((-F / RT) * (psi_m - psi_s)))
Component ms_potassium_flux
  values: P_ms_K = 4.8e-06 cm per s
  J_ms_K = G_ms_K
  G_ms_K = P_ms_K * F * (psi_m - psi_s) / RT * (C_m_K - C_s_K * exp((-F / RT) * (psi_m - psi_s))) / (1 - exp((-F / RT) * (psi_m - psi_s)))
Component ms_chloride_flux
  values: P_ms_Cl = 2.4e-06 cm per s
  J_ms_Cl = G_ms_Cl
  G_ms_Cl = P_ms_Cl * (-1) * F * (psi_m - psi_s) / RT * (C_m_Cl - C_s_Cl * exp((-(-1) * F / RT) * (psi_m - psi_s))) / (1 - exp((-(-1) * F / RT) * (psi_m - psi_s)))
Component total_transepithelial_sodium_flux
  J_Na = J_mc_Na + J_ms_Na
Component total_transepithelial_potassium_flux
  J_K = J_mc_K + J_ms_K
Component total_transepithelial_chloride_flux
  J_Cl = J_mc_Cl + J_ms_Cl
Component osmolarities
  Osm_m = C_m_Na + C_m_K + C_m_Cl + C_m_Imp
  Osm_c = C_c_Na + C_c_K + C_c_Cl + C_c_Imp
  Osm_s = C_s_Na + C_s_K + C_s_Cl + C_s_Imp
Component mc_transepithelial_volume_flux
  values: L_mc_v = 5.22e-09 cm per s mmHg
  J_mc_v = L_mc_v * RT * (Osm_m - Osm_c)
Component ms_transepithelial_volume_flux
  values: L_ms_v = 0 cm per s mmHg
  J_ms_v = L_ms_v * RT * (Osm_m - Osm_s)
Component sc_transepithelial_volume_flux
  values: L_sc_v = 5.22e-07 cm per s mmHg
  J_sc_v = L_sc_v * RT * (Osm_s - Osm_c)
Component total_transepithelial_volume_flux
  J_v = J_mc_v + J_ms_v